# Broflanilide (JAN)
KEGG drug D11526

## Properties
  Formula: C25H14BrF11N2O2
  Exact mass: 662.0063
  Mol weight: 663.28

## Efficacy
  Insecticide

## Classification
  Risk category of Japanese OTC drugs > Second-class OTC drugs > Not used for human > Insecticides

## Cross-references
  PubChem: 384585502
